Pathway figure: Mechanism of Nrf2 activation and Nrf2-mediated antioxidant responses in the lungs
Paper: Role of Nrf2 and Its Activators in Respiratory Diseases. Qinmei Liu, et al. Oxid Med Cell Longev. 2019;2019:7090534. PMC6341270, F1
Possible Homo sapiens genes, matched automatically to the figure's text: KEAP1, RBX1, MAF

Caption: The mechanism of Nrf2 activation and Nrf2-mediated antioxidant responses in the lungs. Under unstressed conditions, Keap1 protein traps Nrf2 in the cytoplasm and targets this protein for the Cul3-Rbx1 ubiquitination system, which promotes the proteolysis of Nrf2 by the 26S proteasome. Diverse oxidative insults or pharmacological Nrf2 activators impair the ability of Keap1 to target Nrf2 for ubiquitination and degradation, promote newly synthesized Nrf2 to translocate to nucleus, and induce ARE-driven cytoprotective gene expression. Several accepted mechanisms include the modification of cysteine in Keap1: (a) Keap1 dissociation, (b) Keap1 hinge and latch, and (c) Keap1 ubiquitination. (2) There are also Keap1-independent pathways, among which protein kinases including PI3K, MAPKs, PKC, and GSK-3 play an essential role in phosphorylation of Nrf2 to increase its stability and transactivation activity. (3) Moreover, a noncanonical pathway induces Nrf2 activation by autophagy, which declares that p62 competes with Nrf2 for Keap1 binding, sequesters Keap1 into the autophagosome, and promotes its degradation. After de novo synthesized Nrf2 translocates to the nucleus, it heterodimerizes with small Maf then binds to ARE in the regulatory regions of Nrf2 target genes to induce their expression, which confer protective effects to various pulmonary diseases including BPD, respiratory infection, ARDS, COPD, asthma, IPF, and lung cancer.
